# Atf3 (activating transcription factor 3)

Organism: Mus musculus
Source: TRRUST v2
Content: regulatory links found by sentence-based text mining and checked by hand

Activated targets (2):
- Ccnd1 (cyclin D1): PMID 11375399
- Tnfrsf10b (tumor necrosis factor receptor superfamily, member 10b): PMID 21927023

Repressed targets (5):
- Atf3 (activating transcription factor 3): PMID 22989952
- Il12b (interleukin 12b): PMID 16688168
- Il6 (interleukin 6): PMID 16688168
- Pdx1 (pancreatic and duodenal homeobox 1): PMID 21821004
- Sort1 (sortilin 1): PMID 22466652

Targets, direction not stated (1):
- Gck (glucokinase): PMID 25074928
